SynGO synapse annotation of Ap3d1
Organism: Mus musculus
Type: Gene Ontology causal activity model
Rationale: The authors used an antibody against AP-3 delta for immunofluorescence and immuno EM. The specificity of the antibody was confirmed using an AP-3 delta knockout mouse. From the text "To discern the subcellular compartments where AP-3 is present in neurons, we performed immunofluorescence colocalization of AP-3 in primary cultured neurons. Synaptic elements were identified with antibodies against the synaptic vesicle proteins VAMP2 and synaptophysin in cultured neurons and brain sections, respectively. Deconvolution immunofluorescence microscopy of triple-immunolabeled mouse neocortical primary neurons [embryonic day 18.5 (E18.5); days in vitro (DIV) 14] demonstrated that AP-3, the AP-3 cargo VAMP7-TI, and the synaptic vesicle protein, synaptobrevin/VAMP2, colocalize in discrete punctae along neuronal processes (Fig. 2 A)". "We further defined the ultrastructural and subsynaptic localization of AP-3 by quantitative immunoelectron microscopy. We used the monoclonal antibody against the δ subunit of AP-3 due to the signal specificity using immunoperoxidase detection of antigen-antibody complexes (Fig. 1). AP-3-immunoreactive material was detected at the ultrastructural level with biotinylated anti-mouse antibodies and avidin-biotin peroxidase complex. As suggested by the immunofluorescence microscopy, AP-3 prominently localized to axons and nerve terminals in the striatum as well as in the CA3 region and dentate gyrus of the hippocampus.. Experimental description: From the results, "Using this antibody, we performed immunoperoxidase reactions on Vibratome brain sections from control (WT) and AP-3-deficient Ap3dmh/mh (mocha) mouse brains".

Annotated activities:
1. activity of Ap3d1 [confocal microscopy, electron microscopy, immunodetection assay: PMID 20089890]
   occurs in: presynapse (part of hippocampal formation) [PMID 20089890]

2. activity of Ap3d1 [confocal microscopy, electron microscopy, immunodetection assay: PMID 20089890]
   occurs in: presynapse (part of striatum) [PMID 20089890]

Gene products: Ap3d1